MNXR100350: Transport of Glycylleucine by the apical PEPT1 amino acid transporters across the brush border cells of the enterocytes of the intestine and renal cells

Reaction: PMF (MNXM01) [side 1] + glycyl-L-leucine (MNXM126241) [side 1] = PMF (MNXM01) [side 2] + glycyl-L-leucine (MNXM126241) [side 2]
Mass and charge balanced. Transport between compartments.

The same reaction in each source database:
- BiGG GLYLEUPEPT1tc (Transport of Glycylleucine by the apical PEPT1 amino acid transporters across the brush border cells of the enterocytes of the intestine and renal cells): H+ [cytosol] + Glycylleucine [cytosol] = H+ [extracellular] + Glycylleucine [extracellular]
- Rhea 71675: glycyl-L-leucine(out) + H(+)(out) = glycyl-L-leucine(in) + H(+)(in)
- VMH GLYLEUPEPT1tc: h [extracellular] + Glycylleucine [extracellular] => h [cytosol] + Glycylleucine [cytosol]
- VMH GLYLEUPEPT1tcpp: h [periplasm] + Glycylleucine [periplasm] => h [cytosol] + Glycylleucine [cytosol]
